AHC2 Scer is transcription regulator
GO-CAM causal activity model. Organism: Saccharomyces cerevisiae S288C.

Activities:
1. transcription coactivator activity, enabled by AHC2 [high throughput direct assay: PMID 16464826]
   occurs in: ADA complex [PMID 21734642]

Gene products: AHC2